Organism: Capra hircus (Goat)

Member: Steroid 17-alpha-hydroxylase/17,20 lyase, gene CYP17A1, UniProt Q9N0U7, EC 1.14.14.19, 1.14.14.32
  a C21-steroid + reduced [NADPH--hemoprotein reductase] + O2 => a 17alpha-hydroxy-C21-steroid + oxidized [NADPH--hemoprotein reductase] + H2O + H(+) [RHEA:65760]
  progesterone + reduced [NADPH--hemoprotein reductase] + O2 => 17alpha-hydroxyprogesterone + oxidized [NADPH--hemoprotein reductase] + H2O + H(+) [RHEA:46308]
  pregnenolone + reduced [NADPH--hemoprotein reductase] + O2 => 17alpha-hydroxypregnenolone + oxidized [NADPH--hemoprotein reductase] + H2O + H(+) [RHEA:50236]
  17alpha-hydroxyprogesterone + reduced [NADPH--hemoprotein reductase] + O2 => androst-4-ene-3,17-dione + acetate + oxidized [NADPH--hemoprotein reductase] + H2O + 2 H(+) [RHEA:14753]
  17alpha-hydroxyprogesterone + reduced [NADPH--hemoprotein reductase] + O2 => 16alpha,17alpha-dihydroxyprogesterone + oxidized [NADPH--hemoprotein reductase] + H2O + H(+) [RHEA:53216]
  16alpha,17alpha-dihydroxyprogesterone + reduced [NADPH--hemoprotein reductase] + O2 => 6beta,16alpha,17alpha-trihydroxyprogesterone + oxidized [NADPH--hemoprotein reductase] + H2O + H(+) [RHEA:53220]
  17alpha-hydroxypregnenolone + reduced [NADPH--hemoprotein reductase] + O2 => 3beta-hydroxyandrost-5-en-17-one + acetate + oxidized [NADPH--hemoprotein reductase] + H2O + 2 H(+) [RHEA:50244]
  16alpha,17alpha-dihydroxypregnenolone + reduced [NADPH--hemoprotein reductase] + O2 => 3beta,16alpha-dihydroxy-androst-5-en-17-one + acetate + oxidized [NADPH--hemoprotein reductase] + H2O + 2 H(+) [RHEA:53224]
  3beta-hydroxyandrost-5-en-17-one + reduced [NADPH--hemoprotein reductase] + O2 => 3beta,16alpha-dihydroxy-androst-5-en-17-one + oxidized [NADPH--hemoprotein reductase] + H2O + H(+) [RHEA:47220]
  androst-4-ene-3,17-dione + reduced [NADPH--hemoprotein reductase] + O2 => 16alpha-hydroxyandrost-4-ene-3,17-dione + oxidized [NADPH--hemoprotein reductase] + H2O + H(+) [RHEA:53228]
  Cofactors: heme
  Regulation: Regulated predominantly by intracellular cAMP levels. The 17,20-lyase activity is stimulated by cytochrome b5, which acts as an allosteric effector increasing the Vmax of the lyase activity.
  Location: Endoplasmic reticulum membrane. Microsome membrane
  Function: A cytochrome P450 monooxygenase involved in corticoid and androgen biosynthesis. Catalyzes 17-alpha hydroxylation of C21 steroids, which is common for both pathways. A second oxidative step, required only for androgen synthesis, involves an acyl-carbon cleavage. The 17-alpha hydroxy intermediates, as part of adrenal glucocorticoids biosynthesis pathway, are precursors of cortisol. Hydroxylates steroid hormones, pregnenolone and progesterone to form 17-alpha hydroxy metabolites, followed by the cleavage of the C17-C20 bond to form C19 steroids, dehydroepiandrosterone (DHEA) and androstenedione. Has 16-alpha hydroxylase activity. Catalyzes 16-alpha hydroxylation of 17-alpha hydroxy pregnenolone, followed by the cleavage of the C17-C20 bond to form 16-alpha-hydroxy DHEA. Also 16-alpha hydroxylates androgens, relevant for estriol synthesis. Mechanistically, uses molecular oxygen inserting one oxygen atom into a substrate, and reducing the second into a water molecule, with two electrons provided by NADPH via cytochrome P450 reductase (CPR; NADPH-ferrihemoprotein reductase).
  Evidence for the pathway: by similarity
Member: Aromatase, gene CYP19A1, UniProt Q6YI21, EC 1.14.14.14
  testosterone + 3 reduced [NADPH--hemoprotein reductase] + 3 O2 => 17beta-estradiol + formate + 3 oxidized [NADPH--hemoprotein reductase] + 4 H2O + 4 H(+) [RHEA:38191]
  androst-4-ene-3,17-dione + 3 reduced [NADPH--hemoprotein reductase] + 3 O2 => estrone + formate + 3 oxidized [NADPH--hemoprotein reductase] + 4 H2O + 4 H(+) [RHEA:38195]
  androst-4-ene-3,17-dione + reduced [NADPH--hemoprotein reductase] + O2 => 19-hydroxyandrost-4-ene-3,17-dione + oxidized [NADPH--hemoprotein reductase] + H2O + H(+) [RHEA:38199]
  19-hydroxyandrost-4-ene-3,17-dione + reduced [NADPH--hemoprotein reductase] + O2 => 19-oxo-androst-4-ene-3,17-dione + oxidized [NADPH--hemoprotein reductase] + 2 H2O + H(+) [RHEA:38203]
  19-oxo-androst-4-ene-3,17-dione + reduced [NADPH--hemoprotein reductase] + O2 => estrone + formate + oxidized [NADPH--hemoprotein reductase] + H2O + 2 H(+) [RHEA:38207]
  estrone + reduced [NADPH--hemoprotein reductase] + O2 => 2-hydroxyestrone + oxidized [NADPH--hemoprotein reductase] + H2O + H(+) [RHEA:47208]
  17beta-hydroxy-5alpha-androstan-3-one + reduced [NADPH--hemoprotein reductase] + O2 => 17beta,19-dihydroxy-3-oxo-5alpha-androstanone + oxidized [NADPH--hemoprotein reductase] + H2O + H(+) [RHEA:53200]
  17beta,19-dihydroxy-3-oxo-5alpha-androstanone + reduced [NADPH--hemoprotein reductase] + O2 => 17beta-hydroxy-3,19-dioxo-5alpha-androstanone + oxidized [NADPH--hemoprotein reductase] + 2 H2O + H(+) [RHEA:53204]
  17beta-hydroxy-3,19-dioxo-5alpha-androstanone + reduced [NADPH--hemoprotein reductase] + O2 => 17beta-hydroxy-3-oxo-19-nor-5alpha-androst-1-ene + formate + oxidized [NADPH--hemoprotein reductase] + H2O + 2 H(+) [RHEA:53276]
  Cofactors: heme
  Location: Endoplasmic reticulum membrane; Multi-pass membrane protein. Microsome membrane; Multi-pass membrane protein
  Function: A cytochrome P450 monooxygenase that catalyzes the conversion of C19 androgens, androst-4-ene-3,17-dione (androstenedione) and testosterone to the C18 estrogens, estrone and estradiol, respectively. Catalyzes three successive oxidations of C19 androgens: two conventional oxidations at C19 yielding 19-hydroxy and 19-oxo/19-aldehyde derivatives, followed by a third oxidative aromatization step that involves C1-beta hydrogen abstraction combined with cleavage of the C10-C19 bond to yield a phenolic A ring and formic acid. Alternatively, the third oxidative reaction yields a 19-norsteroid and formic acid. Converts dihydrotestosterone to delta1,10-dehydro 19-nordihydrotestosterone and may play a role in homeostasis of this potent androgen. Also displays 2-hydroxylase activity toward estrone. Mechanistically, uses molecular oxygen inserting one oxygen atom into a substrate, and reducing the second into a water molecule, with two electrons provided by NADPH via cytochrome P450 reductase (CPR; NADPH-ferrihemoprotein reductase).
  Evidence for the pathway: by similarity

Pathway: Steroid hormone biosynthesis in Capra hircus (Goat).
